1,17-dioxo-2,3-seco-androsta-4-en-3-oyl-CoA (cpd45916) in ModelSEED biochemistry

formula C40H56N7O19P3S, charge -4, mass 1063.899; SMILES CC(=O)[C@@]1(C)/C(=C/C(=O)SCCNC(=O)CCNC(=O)[C@H](O)C(C)(C)COP(=O)([O-])OP(=O)([O-])OC[C@H]2O[C@@H](n3cnc4c(N)ncnc43)[C@H](O)[C@@H]2OP(=O)([O-])[O-])CC[C@@H]2[C@@H]1CC[C@]1(C)C(=O)CC[C@@H]21; InChIKey JEVUZBVWQPJEKV-WBOGHJMISA-J

MetaCyc CPD-23377

Formed in:
- Acceptor + 1,17-dioxo-2,3-seco-androstan-3-oyl-CoA <=> Donor-H2 + 1,17-dioxo-2,3-seco-androsta-4-en-3-oyl-CoA (rxn58054)
- 4-hydroxy-1,17-dioxo-2,3-seco-androstan-3-oyl-CoA => H2O + 1,17-dioxo-2,3-seco-androsta-4-en-3-oyl-CoA (rxn59579)